BN 50730
Homo sapiens, Comparative Toxicogenomics Database, MeSH C066686

Interactions in context:
- BN 50730 binds to and results in decreased activity of PTAFR protein (PMID 11529688)
- BN 50730 inhibits the reaction [Platelet Activating Factor binds to PTAFR protein] (PMID 11529688)
